Pathway figure: A working model for the integrated regulation of ethylene production and germination of S
Paper: PMC6103276
